D-arabinose degradation V

Organisms with evidence: Saccharomyces cerevisiae S288C, Homo sapiens, Escherichia coli B, Escherichia coli C, Klebsiella aerogenes
Source: MetaCyc
The source copy stores no step order; order and directions below are inferred from shared metabolites.

Identifier: PWY-8334
Pathway class: D-xylose Degradation
Expected taxonomic range: Fungi
Key reactions: D-arabinose reductase

Reactions in order:
1. D-arabinose + NADPH + H+ => D-arabinitol + NADP+ (EC 1.1.1.21; RXN-22816)
   enzyme: D-arabinose reductase, gene not recorded
2. NAD+ + D-arabinitol <=> D-ribulose + H+ + NADH (EC 1.1.1.250; 1.1.1.250-RXN)
   enzyme: D-arabinitol 2-dehydrogenase, gene not recorded
3. D-ribulose + ATP => H+ + ADP + D-ribulose 5-phosphate (EC 2.7.1.47; D-RIBULOKIN-RXN)
   enzyme: D-ribulokinase, gene not recorded (protein DarK); cofactors: Mg2+
   enzyme: D-ribulokinase [Saccharomyces cerevisiae], encoded by YDR109C
   enzyme: D-ribulokinase [Homo sapiens], encoded by FGGY (Q96C11)
   enzyme: D-ribulokinase, gene not recorded (protein D-ribulokinase subunit)
   enzyme: D-ribulokinase [Escherichia coli], encoded by darK, rtlB
   enzyme: D-ribulokinase [Enterobacter aerogenes], encoded by rbtK

Genes (5): YDR109C, FGGY, darK, rtlB, rbtK
